Reaction: (R)-glycerate + alpha-D-glucose 1-phosphate = (2R)-2-O-(alpha-D-glucopyranosyl)-glycerate + phosphate
Mass and charge balanced.

The same reaction in each source database:
- KEGG: 2-O-(alpha-D-Glucopyranosyl)-D-glycerate + Orthophosphate <=> D-Glucose 1-phosphate + D-Glycerate
- MetaCyc: 2-O-(alpha-D-glucopyranosyl)-D-glycerate + phosphate <=> alpha-D-glucopyranose 1-phosphate + D-glycerate
- Rhea: (2R)-2-O-(alpha-D-glucopyranosyl)-glycerate + phosphate = (R)-glycerate + alpha-D-glucose 1-phosphate
- ModelSEED: Phosphate + 2-O-(alpha-D-Glucopyranosyl)-D-glycerate = Glucose-1-phosphate + Glycerate

Names: 2-O-(alpha-D-glucopyranosyl)-D-glycerate:phosphate alpha-D-glucosyltransferase (configuration-retaining); glucosylglycerate phosphorylase
EC numbers: 2.4.1.352 (glucosylglycerate phosphorylase)
Source identifiers: KEGG R11959, MetaCyc RXN-18999, Rhea 55268, ModelSEED rxn40579
MetaNetX MNXR170464
